DBI
Organism: Homo sapiens
Identifier: P07108
Protein name: Acyl-CoA-binding protein

Regulation collected from pathway and interaction resources:
AR (Androgen receptor) activates DBI [SPIKE; PMID 17721441]
PRKCD (Protein kinase C delta type) activates DBI [SIGNOR, iPTMnet; PMID 18194441]
Signalling regulators without a cited paper, each activates DBI: FDX1, PPARA, RXRA, RXRB, RXRG, SST, SUCLA2 [Wang]
PPARG (Peroxisome proliferator-activated receptor gamma) induces transcription of DBI [ARACNe-GTEx, ExTRI, GEREDB, HOCOMOCO, NTNU.Curated, RegNetwork, TRED, TRRUST, DoRothEA confidence A; PMID 12015306, 16055366, 16171799, 16411019]
PPARA (Peroxisome proliferator-activated receptor alpha) induces transcription of DBI [ExTRI, GEREDB, HOCOMOCO, KEGG, NTNU.Curated, DoRothEA confidence C; PMID 12015306, 15611101, 16411019]
SREBF1 (Sterol regulatory element-binding protein 1) induces transcription of DBI [ENCODE-proximal, ExTRI, NTNU.Curated, ReMap, DoRothEA confidence D; PMID 15611101, 16055366, 16411019]
AR (Androgen receptor) induces transcription of DBI [DoRothEA-A, DoRothEA-reviews, HTRIdb, IntAct, RegNetwork, TFactS, TRED, DoRothEA confidence A; PMID 20610535, 8634149]
RXRA (Retinoic acid receptor RXR-alpha) induces transcription of DBI [ExTRI, NTNU.Curated; PMID 12015306]
Phosphorylation at Thr42 by PRKCD [SIGNOR; PMID 18194441]
Binding partners, no direction known: PPCDC [HPRD, SPIKE; PMID 16169070, 17145710]

Intercellular roles and location: extracellular, intracellular